A drug

[Properties]
- Formula: C20H19ClN6O
- Exact mass: 394.1309
- Mol weight: 394.86

[Efficacy]
- Antineoplastic

[Targets]
- AURKA
- AURKB
- FGFR1 (CD331)
- FGFR2 (CD332)
- FGFR3 (CD333)
- VEGFR1 (FLT1)
- VEGFR2 (KDR)
- VEGFR3 (FLT4)
- JAK1
- JAK2
- CSF1R (FMS, CD115)

[Pathways of the targets]
- MAPK signaling pathway (hsa04010)
- PI3K-Akt signaling pathway (hsa04151)
- Pathways in cancer (hsa05200)

The drug described above: Tinengotinib (USAN/INN)
KEGG drug D12545

[Classification]
- Target-based classification of drugs > Protein kinases > Serine/threonine kinases > AGC group > AURKA
- Target-based classification of drugs > Protein kinases > Serine/threonine kinases > AGC group > AURKB
- Target-based classification of drugs > Protein kinases > Receptor tyrosine kinases (RTK) > FGFR family > FGFR1 (CD331)
- Target-based classification of drugs > Protein kinases > Receptor tyrosine kinases (RTK) > FGFR family > FGFR2 (CD332)
- Target-based classification of drugs > Protein kinases > Receptor tyrosine kinases (RTK) > FGFR family > FGFR3 (CD333)
- Target-based classification of drugs > Protein kinases > Receptor tyrosine kinases (RTK) > VEGFR family > VEGFR1 (FLT1)
- Target-based classification of drugs > Protein kinases > Receptor tyrosine kinases (RTK) > VEGFR family > VEGFR2 (KDR)
- Target-based classification of drugs > Protein kinases > Receptor tyrosine kinases (RTK) > VEGFR family > VEGFR3 (FLT4)
- Target-based classification of drugs > Protein kinases > Non-receptor tyrosine kinases > JAK family > JAK1
- Target-based classification of drugs > Protein kinases > Non-receptor tyrosine kinases > JAK family > JAK2
- Target-based classification of drugs > Signaling molecules and receptors > Cytokine receptors > CSF and other factor receptors > CSF1R (FMS, CD115)

[Cross-references]
- CAS: 2230490-29-4
- PubChem: 497620958
- PDB-CCD: KX0[PDBj]
